Pathway figure: SKP2-p27 axis
Paper: SKping cell cycle regulation: role of ubiquitin ligase SKP2 in hematological malignancies. Jonahunnatha Nesson George William, et al. Front Oncol. 2024;14(NA). PMC10978726, F3
Candidate Homo sapiens genes, from OCR of the figure and alias matching: SKP2, CDK2, SKP1, CUL1

Caption: SKP2-p27 axis. The SKP2-p27 axis is a critical regulatory pathway governing cell cycle progression and proliferation. SKP2, a component of the SCF complex, targets the cyclin-dependent kinase inhibitor p27 for ubiquitination and subsequent proteasomal degradation. This ubiquitin-mediated destruction of p27 relieves its inhibitory effect on cell cycle progression, allowing cells to transition from G1 to S phase. Dysregulation of the SKP2-p27 axis is implicated in various cancers (solid and, including hematological malignancies), emphasizing its pivotal role in maintaining proper cell cycle control and highlighting its potential as a therapeutic targetin various malignancies
